Novel compound FLZ alleviates rotenone-induced PD mouse model by suppressing TLR4/MyD88/NFKB pathway through microbiota–gut–brain axis
Novel compound FLZ alleviates rotenone-induced PD mouse model by suppressing TLR4/MyD88/NF-κB pathway through microbiota–gut–brain axis. Zhe Zhao, et al. Acta Pharm Sin B. 2021 Sep;11(9):2859-2879. PMC8463266, F8

Schematic illustration of the microbiota-related mechanisms of FLZ treatment for PD and the pathway of microbiota–gut–brain axis in PD development. FLZ treatment can attenuate the PD-related disturbed microbial community (e.g., Akkermansia, Helicobacter, and Olsenella) induced by rotenone to inhibit the release of LPS endotoxin and the generation of pro-inflammatory molecules including IL-1β, IL-6, TNF-α, COX2, and iNOS in the gut. The suppressed intestinal inflammation can further preserve the gut barrier destruction by protecting tight junction. Subsequently, lower levels of microbes, LPS, and pro-inflammatory cytokines (IL-1β, IL-6, and TNF-α) are released into the circulation, which suppresses the bacterial translocation and the systemic inflammation. Then, the blood–brain barrier structure is restored and lower levels of LPS and pro-inflammatory cytokines will cross the BBB to get into the SN, which inhibits the activation of microglia and astrocytes. The reduced neuroinflammation protects dopaminergic neurons from death. Further mechanistic study suggests that the protective effects of FLZ administration is mediated through suppressing the activation of TLR4/MyD88/NF-κB signaling pathway both in the gut and brain. Finally, FLZ administration attenuates GI dysfunctions and motor deficits in the rotenone-induced PD mouse model. This illustration summarizes how FLZ treatment ameliorates rotenone-induced PD mouse model by suppressing TLR4 pathway through microbiota–gut–brain axis. It also demonstrates that microbiota–gut–brain axis plays a critical role in PD pathogenesis.

Automatic matches of the figure's words to Homo sapiens gene names (unchecked): LBP, TLR4, MYD88, MT-CO2
